Reaction: Maltotriose + ADP alpha-D-glucoside <-> ADP + Maltotetraose (SABIO-RK)

Solanum tuberosum: starch synthase (EC 2.4.1.21), WAXY (Q00775). Source: Specificity of starch synthase isoforms from potato (PMID 10583366).
  - Maltotriose + ADP alpha-D-glucoside => Maltotetraose + ADP; tissue tuber
Solanum tuberosum: starch synthase (EC 2.4.1.21), SS2 (Q43847). Source: Specificity of starch synthase isoforms from potato (PMID 10583366).
  - ADP alpha-D-glucoside + Maltotriose => Maltotetraose + ADP; tissue tuber